ModelSEED model template for core metabolism, version 6. Each reaction is followed by the functional roles that bring it into a model.

NADH + H+ + Crotonyl-CoA => NAD + Butyryl-CoA (rxn00868; conditional)
  requires: Enoyl-[acyl-carrier-protein] reductase [NADH] (EC 1.3.1.9), FabV => refractory to triclosan
Butyrate + Acetoacetyl-CoA => Butyryl-CoA + Acetoacetate (rxn00994; conditional)
  requires: Butyrate-acetoacetate CoA-transferase subunit A (EC 2.8.3.9) OR Butyrate-acetoacetate CoA-transferase subunit B (EC 2.8.3.9) OR Acyl-CoA:acetate CoA-transferase, alpha subunit (EC 2.8.3.8) OR Acyl-CoA:acetate CoA-transferase, beta subunit (EC 2.8.3.8)

Name of this pathway: Lysine degradation